Pathway: agmatine biosynthesis
Organism: Citrifermentans bemidjiense (strain ATCC BAA-1014 / DSM 16622 / JCM 12645 / Bem) (Geobacter bemidjiensis)

Class: Amine and polyamine biosynthesis

Sub-pathway: agmatine from L-arginine
Step 1 of 1: Biosynthetic arginine decarboxylase, gene speA (Gbem_2916), UniProt B5EIW4, EC 4.1.1.19
  L-arginine + H(+) = agmatine + CO2 [RHEA:17641]
  Cofactors: Mg(2+), pyridoxal 5'-phosphate
